OPA1
Type: protein
Organism: Homo sapiens
Identifier: O60313
Protein name: Dynamin-like GTPase OPA1, mitochondrial

Curated causal relations that act on it:
- OMA1 (Metalloendopeptidase OMA1, mitochondrial) up-regulates the activity of OPA1 by cleavage.
  Evidence (PMID 29748581; Homo sapiens, mesenchymal stem cell): YME1L cleaves OPA1 at S2 and S3 site to transform into L-OPA1 to induce fusion when cells are faced with increased oxidative phosphorylation, whereas OMA1 cleaves OPA1 at an S1 site to transform into S-OPA1, resulting in the fragmented response to cellular stress, mitochondrial dysfunction, or deletion of YME1L
- YME1L1 (ATP-dependent zinc metalloprotease YME1L1) up-regulates the activity of OPA1 by cleavage.
  Evidence (PMID 29748581; Homo sapiens, mesenchymal stem cell): YME1L cleaves OPA1 at S2 and S3 site to transform into L-OPA1 to induce fusion when cells are faced with increased oxidative phosphorylation, whereas OMA1 cleaves OPA1 at an S1 site to transform into S-OPA1, resulting in the fragmented response to cellular stress, mitochondrial dysfunction, or deletion of YME1L
- STOML2 (Stomatin-like protein 2, mitochondrial) increases the expression of OPA1 by transcriptional regulation (indirect).
  Evidence (PMID 20359165; Homo sapiens): Of interest, induction of SLP-2 expression also resulted in significant increases in the levels of OPA-1 and mitofusin-2 (P < 0.05), both integral mitochondrial membrane proteins associated with mitochondrial fusion.